1,1-Dichloro-2,2-bis(4-chlorophenyl)ethylene + H+ <=> 1-Chloro-2,2-bis(4'-chlorophenyl)ethylene + Cl-
KEGG reaction R05268

[Equation]
1,1-Dichloro-2,2-bis(4-chlorophenyl)ethylene + H+ <=> 1-Chloro-2,2-bis(4'-chlorophenyl)ethylene + Cl-

[Compounds]
H+ (C00080, H)
Cl- (C00698, Cl)
1,1-Dichloro-2,2-bis(4-chlorophenyl)ethylene (C04596, C14H8Cl4)
1-Chloro-2,2-bis(4'-chlorophenyl)ethylene (C06637, C14H9Cl3)

[Substrate-product pairs]
1,1-Dichloro-2,2-bis(4-chlorophenyl)ethylene / 1-Chloro-2,2-bis(4'-chlorophenyl)ethylene (RC00268)
